A biochemical reaction

Equation:
5-Amino-6-(1-D-ribitylamino)uracil + L-Tyrosine + S-Adenosyl-L-methionine <=> 5-Amino-5-(4-hydroxybenzyl)-6-(D-ribitylimino)-5,6-dihydrouracil + Iminoglycine + L-Methionine + 5'-Deoxyadenosine

Compounds:
  S-Adenosyl-L-methionine (C00019, C15H22N6O5S)
  L-Methionine (C00073, C5H11NO2S)
  L-Tyrosine (C00082, C9H11NO3)
  5-Amino-6-(1-D-ribitylamino)uracil (C04732, C9H16N4O6)
  5'-Deoxyadenosine (C05198, C10H13N5O3)
  Iminoglycine (C15809, C2H3NO2)
  5-Amino-5-(4-hydroxybenzyl)-6-(D-ribitylimino)-5,6-dihydrouracil (C21971, C16H22N4O7)

Substrate-product pairs:
  L-Tyrosine / Iminoglycine (RC03095)
  5-Amino-6-(1-D-ribitylamino)uracil / 5-Amino-5-(4-hydroxybenzyl)-6-(D-ribitylimino)-5,6-dihydrouracil (RC03532)

Pathways:
  Methane metabolism (map00680)
  Metabolic pathways (map01100)
  Microbial metabolism in diverse environments (map01120)
  Biosynthesis of cofactors (map01240)

Modules:
  F420 biosynthesis, archaea (M00378)

This reaction is 5-amino-6-(D-ribitylamino)uracil:L-tyrosine 4-hydroxybenzyltransferase.
KEGG reaction R12161

Enzymes:
  5-amino-6-(D-ribitylamino)uracil---L-tyrosine 4-hydroxyphenyl transferase (EC 2.5.1.147)

Orthologs:
  FO synthase (fbiC, K11779)
  5-amino-6-(D-ribitylamino)uracil---L-tyrosine 4-hydroxyphenyl transferase (cofH, K11781)
